A compound

Properties
Formula: C29H34O7
Exact mass: 494.2305
Mol weight: 494.57

Classification
Phytochemical compounds > Terpenoids > Sesquiterpenoids (C15) > Pseudoguaianolide

The compound described above: Microlenin
KEGG compound C09510

Cross-references
CAS: 60622-41-5
PubChem: 11701
KNApSAcK: C00003331
NIKKAJI: J18.339C
